Compound: Dihydromonacolin L-[acyl-carrier protein]
KEGG compound C21108

Properties:
* Formula: C19H31O3SR

Reactions:
* 9 Malonyl-CoA + 11 NADPH + 10 H+ + S-Adenosyl-L-methionine + Acyl-carrier protein <=> Dihydromonacolin L-[acyl-carrier protein] + 9 CoA + 9 CO2 + 11 NADP+ + S-Adenosyl-L-homocysteine + 6 H2O (R07251, EC 2.3.1.161)
* Dihydromonacolin L-[acyl-carrier protein] + H2O <=> Acyl-carrier protein + Dihydromonacolin L acid (R11187, EC 3.1.2.31)

Pathways:
* Biosynthesis of various other secondary metabolites (map00997)
* Metabolic pathways (map01100)
* Biosynthesis of secondary metabolites (map01110)

Modules:
* Lovastatin biosynthesis, malonyl-CoA => lovastatin acid (M00893)

Cross-references:
* PubChem: 312642077
